MNXR164708: reaction in the MetaNetX namespace

Reaction: 7-(5-amino-3,6-dioxocyclohexa-1,4-dien-1-yl)-7-hydroxy-2,6-dimethyl-3,5-dioxoheptanoyl-[chaxamycin PKS] + a reduced two electron carrier = 7-(3-amino-2,5-dihydroxyphenyl)-7-hydroxy-2,6-dimethyl-3,5-dioxoheptanoyl-[chaxamycin PKS] + Acceptor
Not balanced or not checked.
Compounds:
- 7-(5-amino-3,6-dioxocyclohexa-1,4-dien-1-yl)-7-hydroxy-2,6-dimethyl-3,5-dioxoheptanoyl-[chaxamycin PKS] (MNXM1089791; metacycM:Ox-Tetraketide-Chaxamycin-PKS), C29H40N4O14PS*2, charge -1, SMILES [*]N[C@@H](COP(=O)([O-])OCC(C)(C)[C@@H](O)C(=O)NCCC(=O)NCCSC(=O)C(C)C(=O)CC(=O)C(C)C(O)C1=CC(=O)C=C(N)C1=O)C([*])=O
- a reduced two electron carrier (MNXM36; metacycM:Donor-H2), H4*, charge 0, SMILES [H][*]([H])([H])[H]
- 7-(3-amino-2,5-dihydroxyphenyl)-7-hydroxy-2,6-dimethyl-3,5-dioxoheptanoyl-[chaxamycin PKS] (MNXM1089844; metacycM:Tetraketide-OH-Chaxamycin-PKS), C29H42N4O14PS*2, charge -1, SMILES [*]N[C@@H](COP(=O)([O-])OCC(C)(C)[C@@H](O)C(=O)NCCC(=O)NCCSC(=O)C(C)C(=O)CC(=O)C(C)C(O)C1=CC(O)=CC(N)=C1O)C([*])=O
- Acceptor (MNXM8975; keggC:C00028)

The same reaction in each source database:
- MetaCyc RXN-20288: 7-(3-amino-2,5-dihydroxyphenyl)-7-hydroxy-2,6-dimethyl-3,5-dioxoheptanoyl-[chaxamycin PKS] + an oxidized electron carrier => 7-(5-amino-3,6-dioxocyclohexa-1,4-dien-1-yl)-7-hydroxy-2,6-dimethyl-3,5-dioxoheptanoyl-[chaxamycin PKS] + a reduced two electron carrier
